Organism: Pseudomonas aeruginosa PAO1
Location: Outer Membrane Vesicle
General function: positive regulation of protein secretion, protein phosphorylation
Specific function: protein serine/threonine kinase activity, protein kinase activity, ATP binding, transferase activity, transferring phosphorus-containing groups

Reactions:
Protein-L-serine-or-L-threonine + ATP => Protein-Ser-or-Thr-phosphate + ADP + Hydrogen ion

Gene Ontology:
Function: protein serine/threonine kinase activity; protein kinase activity; ATP binding; transferase activity, transferring phosphorus-containing groups
Process: positive regulation of protein secretion; protein phosphorylation

Protein: serine/threonine protein kinase PpkA TagE1 (ppkA, PA0074); also called tagE1